Text mining of the figure suggests these Homo sapiens genes: GLS

Caption: Vascular endothelial cell metabolism under normal physiological conditions. Metabolism of (A) glucose, (B) fatty acid, (C) amino acid. ATP, adenosine triphosphate; HBP, hexosamine biosynthesis pathway; PPP, pentose phosphate pathway; PP, polyol pathway; GSH, glutathione; GSSG, oxidized glutathione; NADPH, nicotinamide adenine dinucleotide phosphate; R5P, ribose-5-phosphate; ETC, electron transport chain; TCA, tricarboxylic acid cycle; FA, fatty acid; eNOS, endothelial nitric oxide synthase; oxPPP, oxidized PPP; GLS1, glutaminase 1, αKG: α-ketoglutarate.
Paper: Metabolic Reprogramming of Vascular Endothelial Cells: Basic Research and Clinical Applications. Hanlin Peng, et al. Front Cell Dev Biol. 2021;9:626047. PMC7930387, F1
Pathway figure: Vascular endothelial cell metabolism under normal physiological conditions
